Reaction: 16-triacontenal + NADPH = NADP(+) + triacontan-1-ol
Not balanced or not checked.
Compounds:
- 16-triacontenal (MNXM33535; metacycM:CPD-8467), C30H58O, charge 0, SMILES CCCCCCCCCCCCC/C=C/CCCCCCCCCCCCCCC=O
- NADPH (MNXM738702; chebi:57783), C21H26N7O17P3, charge -4, SMILES NC(=O)C1=CN([C@@H]2O[C@H](COP(=O)([O-])OP(=O)([O-])OC[C@H]3O[C@@H](N4C=NC5=C4N=CN=C5N)[C@H](OP(=O)([O-])[O-])[C@@H]3O)[C@@H](O)[C@H]2O)C=CC1
- NADP(+) (MNXM5; chebi:58349), C21H25N7O17P3, charge -3, SMILES NC(=O)C1=CC=C[N+]([C@@H]2O[C@H](COP(=O)([O-])OP(=O)([O-])OC[C@H]3O[C@@H](N4C=NC5=C4N=CN=C5N)[C@H](OP(=O)([O-])[O-])[C@@H]3O)[C@@H](O)[C@H]2O)=C1
- triacontan-1-ol (MNXM87692; chebi:28409), C30H62O, charge 0, SMILES CCCCCCCCCCCCCCCCCCCCCCCCCCCCCCO

The same reaction in each source database:
- ModelSEED: NADP + 1-Triacontanol = NADPH + 3 H+ + 16-triacontenal

Names: alcohol dehydrogenase [NAD(P)+]; ALCOHOL-DEHYDROGENASE-NADP+-RXN.c.metaexp.CPD-7877_CPD-8467_NADP_NADPH; alcohol dehydrogenase [NAD(P)]; alcohol:NAD(P)+ oxidoreductase; aldehyde reductase (NADPH/NADH); retinal reductase; alcohol dehydrogenase [NAD(P)(+)]
EC numbers: 1.1.1.71 (alcohol dehydrogenase [NAD(P)(+)])
Source identifiers: ModelSEED rxn36147
MetaNetX MNXR181474
